OptFlux repository model iSR432: alanine and aspartate metabolism
Organism: an organism that the file does not name
8 reactions.

1. aspartate1-decarboxylase, EC 4.1.1.11
   asp-L + H+ => ala-B + CO2  (cytosol)

2. Nalpha-(beta-alanyl)-L-histidinehydrolase, EC 3.4.13.3
   L-Carnosine + H2O <=> ala-B + his-L  (cytosol)

3. aspartatetransaminase, EC 2.6.1.1
   2-Oxoglutarate + asp-L <=> glu-L + Oxaloacetate  (cytosol)

4. Aspartyl-tRNAsynthetase, EC 6.1.1.12
   asp-L + ATP C10H12N5O13P3 + TRNA(Asp) => AMP C10H12N5O7P + L-Aspartyl-tRNA(Asp) + Diphosphate  (cytosol)

5. Alanyl-tRNAsynthetase, EC 6.1.1.7
   ala-L + ATP C10H12N5O13P3 + TRNA(Ala) => L-Alanyl-tRNA(Ala) + AMP C10H12N5O7P + Diphosphate  (cytosol)

6. asparaginesynthetase, EC 6.3.1.1
   asp-L + ATP C10H12N5O13P3 + Ammonium => AMP C10H12N5O7P + asn-L + H+ + Diphosphate  (cytosol)

7. Asparaginyl-tRNAsynthetase, EC 6.1.1.22
   asn-L + ATP C10H12N5O13P3 + TRNA Asn C10H17O10PR2 => AMP C10H12N5O7P + L-Asparaginyl-tRNA(Asn) + Diphosphate  (cytosol)

8. asparaginesynthase(glutamine-hydrolysing), EC 6.3.5.4
   asp-L + ATP C10H12N5O13P3 + gln-L + H2O => AMP C10H12N5O7P + asn-L + glu-L + H+ + Diphosphate  (cytosol)